alstonine synthase
KEGG ortholog K23494
Symbol: CYP71AY1
EC: 1.14.14.-

## Reactions catalysed
- Ajmalicine + [Reduced NADPH---hemoprotein reductase] + Oxygen <=> Serpentine + [Oxidized NADPH---hemoprotein reductase] + 2 H2O + 2 H+ (R05849)
- Tetrahydroalstonine + [Reduced NADPH---hemoprotein reductase] + Oxygen <=> Alstonine + [Oxidized NADPH---hemoprotein reductase] + 2 H2O + 2 H+ (R12282)

## Pathways
- Indole alkaloid biosynthesis (map00901)
- Metabolic pathways (map01100)
- Biosynthesis of secondary metabolites (map01110)
